S-(2,4-Dinitrophenyl)glutathione (cpd08051) in ModelSEED biochemistry

formula C16H18N5O10S, charge -1, mass 472.0; SMILES [NH3+][C@@H](CCC(=O)N[C@@H](CSc1ccc([N+](=O)[O-])cc1[N+](=O)[O-])C(=O)NCC(=O)[O-])C(=O)[O-]; InChIKey FXEUKVKGTKDDIQ-UWVGGRQHSA-M

Synonyms: (2S)-2-azaniumyl-5-({(2R)-1-[(carboxylatomethyl)amino]-3-[(2,4-dinitrophenyl)sulfanyl]-1-oxopropan-2-yl}amino)-5-oxopentanoate; 2,4-dinitrophenyl-S-glutathione; DNP-SG; S-(2,4-dinitrophenyl)glutathionate

KEGG C11175; MetaCyc S-24-DINITROPHENYLGLUTATHIONE; ChEBI 133977

Formed in:
- GSH + Dinitrochlorobenzene <=> H+ + Cl- + S-(2,4-Dinitrophenyl)glutathione (rxn19877, EC 2.5.1.18)
- H2O [inside] + ATP [inside] + S-(2,4-Dinitrophenyl)glutathione [inside] => ADP [inside] + Phosphate [inside] + H+ [inside] + S-(2,4-Dinitrophenyl)glutathione [outside] (rxn45389)